MNXR132158: reaction in the MetaNetX namespace

Reaction: GTP (MNXM1103553) + L-galactose 1-phosphate (MNXM1108457) = diphosphate (MNXM11) + H(+) (MNXM1) + GDP-beta-L-galactose (MNXM728364)
Mass and charge balanced.
EC numbers: 2.7.7

The same reaction in each source database:
- SABIO-RK 13589: Diphosphate + GDP-L-galactose = GTP + L-Galactose 1-phosphate
